Relations of Homo sapiens CTF1 in Comparative Toxicogenomics Database, through Pathway Commons
This database curates links between chemicals and genes. Its gene-to-gene pairs are inferred by rule, often only because both genes are linked to the same chemical, so the cited papers may not show a direct effect.

CTF1 has its state changed by ABCC1 [PMID 12018890, 23052202, 26598702]; AQP9 [PMID 15336539, 16968895, 19100828, 23563754, 25953102, 26598702]; CSF3 [PMID 22940758, 26598702]; SLC2A1 [PMID 17064664, 26598702].
CTF1 is affected by 2,3,7,8-tetrachlorodibenzodioxine [PMID 17101203]; Arsenic [PMID 25304211]; Arsenic Trioxide [PMID 26598702]; CGP 52608 [PMID 28238834]; benzo[a]pyrene [PMID 27901495]; benzo[e]pyrene [PMID 30157460]; butanal [PMID 26079696]; cadmium atom [PMID 21694771]; caffeic acid [PMID 19442820]; carmustine [PMID 15980968]; mancozeb [PMID 33396126]; methapyrilene [PMID 30157460]; paracetamol [PMID 26690555, 33387578]; sodium arsenite [PMID 28589171, 34032870]; thapsigargin [PMID 19442820]; valproic acid [PMID 29154799].
CTF1 is in a complex with RORA.